MNXR150146: R08143

Reaction: 20-hydroxyecdysone (MNXM733386) = 20,26-dihydroxyecdysone (MNXM741791)
Not balanced or not checked.
Compounds:
- 20-hydroxyecdysone (MNXM733386; metacycM:CPD-276), C27H44O7, charge 0, SMILES CC(C)(O)CC[C@@H](O)C(C)(O)[C@H]1CC[C@@]2(O)C3=CC(=O)[C@@H]4C[C@@H](O)[C@@H](O)C[C@]4(C)[C@H]3CC[C@]12C
- 20,26-dihydroxyecdysone (MNXM741791; chebi:19793), C27H44O8, charge 0, SMILES CC(O)(CO)CC[C@@H](O)[C@](C)(O)[C@H]1CC[C@@]2(O)C3=CC(=O)[C@@H]4C[C@@H](O)[C@@H](O)C[C@]4(C)[C@H]3CC[C@]12C
EC numbers: 1.14.-.-

The same reaction in each source database:
- ModelSEED rxn11529 (R08143): 20-Hydroxyecdysone = 20,26-Dihydroxyecdysone
